olivetol biosynthesis (MetaCyc pathway; reactions matched in BKMS-react)

- no enzyme assigned: hexanoyl-CoA + malonyl-CoA + H+ = 3,5-dioxodecanoyl-CoA + coenzyme A + CO2
   note: natural substrates
   ids: MetaCyc RXN-13662
- no enzyme assigned: 3,5-dioxodecanoyl-CoA + malonyl-CoA + H+ = 3,5,7-trioxododecanoyl-CoA + coenzyme A + CO2
   note: natural substrates
   ids: MetaCyc RXN-13663
-  (EC 4.4.1): 3,5-dioxodecanoyl-CoA = triketide pyrone + coenzyme A + H+
   note: natural substrates
   ids: MetaCyc RXN-13664
-  (EC 4.4.1): 3,5,7-trioxododecanoyl-CoA = tetraketide pyrone + coenzyme A + H+
   note: natural substrates
   ids: MetaCyc RXN-13665
-  (EC 4.4.1): 3,5,7-trioxododecanoyl-CoA = olivetol + coenzyme A + CO2
   note: natural substrates
   ids: MetaCyc RXN-13666
Gene names in square brackets are Swiss-Prot proteins with that EC number.